Pathway figure: Action of recombinant bovine somatotropin (rBST)
Paper: Pharmacological Overview of Galactogogues. Felipe Penagos Tabares, et al. Vet Med Int. 2014;2014:602894. PMC4165197, Figure 4
Candidate Homo sapiens genes, from OCR of the figure and alias matching: IGF1, GRB2, SHE

Caption: Proposed mechanism of action of recombinant bovine somatotropin (rBST). This hormone has direct effects on basal metabolic rate and breast parenchyma; the effects on the MEC (blue arrow) are mediated by rBST/ST-R complex, which stimulates JAK2/STAT5 pathway and by IGF-1R/IGF-1 which promotes and upregulates IRS/PI3K/(AKT/PKB)/mTOR and Ras/Raf/(MAPK/ERK) pathways. This will induce cell proliferation and survival and increase milk protein synthesis in MEC.
